Complex: 1,3-beta-D-glucan synthase complex, FKS2-RHO1 variant
Organism: Saccharomyces cerevisiae S288C
Complex Portal accession: CPX-1813

Synthesizes 1,3-beta-glucan, a major structural component of the yeast cell wall and of the yeast spore wall. GSC2/FKS2 variant is active during sporulation.

Gene Ontology: membrane (GO:0016020); (1->3)-beta-D-glucan biosynthetic process (GO:0006075); 1,3-beta-D-glucan synthase complex (GO:0000148); ascospore wall assembly (GO:0030476); 1,3-beta-D-glucan synthase activity (GO:0003843)

Components:
- RHO1 (GTP-binding protein RHO1, UniProt P06780)
- GSC2 (1,3-beta-glucan synthase component GSC2, UniProt P40989)

EC: 2.4.1.34
Rhea reactions: RHEA:21476
Evidence: biological system reconstruction evidence based on paralogy evidence used in manual assertion (ECO:0005546)
References: PMID 17158736, PMID 8602515, PMID 7565718